# DCAF4
Organism: Homo sapiens
Identifier: Q8WV16
Protein name: DDB1- and CUL4-associated factor 4

Regulation collected from pathway and interaction resources:
- Binding partners, no direction known: CUL4A [HINT, InnateDB; PMID 30945288, 33961781, 21145461]; DDB1 [DIP, HINT, IntAct, Lit-BM-17; PMID 19966799, 30945288, 33961781, 16949367, 16964240]

Intercellular roles and location: intracellular, transmembrane